Organism: Homo sapiens

Regulation collected from pathway and interaction resources:
PRKN (E3 ubiquitin-protein ligase parkin) inhibits (majority of sources) or activates [this gene product] [HINT, KEGG, KEGG-MEDICUS, Lit-BM-17, SIGNOR, SPIKE, Wang; PMID 11590439, 15603737, 15894486, 16096643, 15944382, 16049031, 20089136, 21590270, 20418918]
SIAH1 (E3 ubiquitin-protein ligase SIAH1) inhibits [this gene product] [HINT, HPRD, InnateDB, SIGNOR; PMID 14506261, 15064394, 16174773]
GSK3B (Glycogen synthase kinase-3 beta) inhibits [this gene product] [HPRD, PhosphoPoint, PhosphoSite, RLIMS-P, SIGNOR, Sparser, iPTMnet; PMID 16174773, 19419700]
SIAH2 (E3 ubiquitin-protein ligase SIAH2) inhibits [this gene product] [HINT, InnateDB, SIGNOR; PMID 15064394, 16174773]
RNF19A (E3 ubiquitin-protein ligase RNF19A) activates [this gene product] [HPRD, SIGNOR; PMID 12750386]
Signalling regulators without a cited paper, each activates [this gene product]: CSNK2A1 [Wang]
Phosphorylation at Ser556 by GSK3B [PhosphoSite, RLIMS-P, SIGNOR, Sparser; PMID 16174773, 19419700]
Binding partners, no direction known: AGXT [HPRD, SPIKE; PMID 16169070]; GET4 [HPRD, SPIKE; PMID 16169070]; NUB1 [BioGRID, HINT, Lit-BM-17; PMID 16877356, 17549501]; PIN1 [InnateDB, LMPID; PMID 16365047]; PPP1CA [HINT, Lit-BM-17; PMID 22321011, 24902662]; PPP1CC [HINT, Lit-BM-17; PMID 24902662, 33961781, 26186194]; PTN [HPRD, SPIKE; PMID 16169070, 16713569]; SH2D3C [HPRD, SPIKE; PMID 16169070]; [this gene product] [HINT, IntAct, Lit-BM-17; PMID 15894486, 19762560]; TLE5 [HPRD, SPIKE; PMID 16169070, 16713569]

Intercellular roles and location: intracellular

Target: SNCAIP
Identifier: Q9Y6H5
Protein name: Synphilin-1